NRP1-VEGFD complex, heparin dependent

Organism: Homo sapiens

Subunits
Vascular endothelial growth factor D (FIGF, UniProt O43915). Growth factor active in angiogenesis, lymphangiogenesis and endothelial cell growth, stimulating their proliferation and migration and also has effects on the permeability of blood vessels. May function in the formation of the venous and lymphatic vascular systems during embryogenesis, and also in the maintenance of differentiated lymphatic endothelium in adults. Binds and activates VEGFR-2 (KDR/FLK1) and VEGFR-3 (FLT4) receptors.
Neuropilin-1 (NRP1, UniProt O14786). The membrane-bound isoform 1 is a receptor involved in the development of the cardiovascular system, in angiogenesis, in the formation of certain neuronal circuits and in organogenesis outside the nervous system. It mediates the chemorepulsant activity of semaphorins. It binds to semaphorin 3A, The PLGF-2 isoform of PGF, The VEGF-165 isoform of VEGF and VEGF-B. Coexpression with KDR results in increased VEGF-165 binding to KDR as well as increased chemotaxis. It may regulate VEGF-induced angiogenesis.